A biochemical reaction

[Equation]
3,4-Dihydroxyphenylethyleneglycol + NAD+ <=> 3,4-Dihydroxymandelaldehyde + NADH + H+

[Compounds]
- NAD+ (C00003, C21H28N7O14P2)
- NADH (C00004, C21H29N7O14P2)
- H+ (C00080, H)
- 3,4-Dihydroxyphenylethyleneglycol (C05576, C8H10O4)
- 3,4-Dihydroxymandelaldehyde (C05577, C8H8O4)

[Substrate-product pairs]
- NAD+ / NADH (RC00001)
- 3,4-Dihydroxyphenylethyleneglycol / 3,4-Dihydroxymandelaldehyde (RC00099)

[Pathways]
- Tyrosine metabolism (map00350)
- Metabolic pathways (map01100)

The reaction described above: 3,4-dihydroxyphenylethyleneglycol:NAD+ oxidoreductase
KEGG reaction R04880

[Enzymes]
- alcohol dehydrogenase (EC 1.1.1.1)

[Orthologs]
- alcohol dehydrogenase (ADH, K00001): Arabidopsis AT1G32780, AT1G64710, AT5G24760
- S-(hydroxymethyl)glutathione dehydrogenase / alcohol dehydrogenase (frmA, ADH5, K00121): human ADH5; budding yeast SFA1; Arabidopsis AT1G22430, AT1G22440, AT4G22110, AT5G42250, HOT5; E. coli frmA
- acetaldehyde dehydrogenase / alcohol dehydrogenase (adhE, K04072): E. coli adhE
- alcohol dehydrogenase 1/7 (ADH1_7, K13951): human ADH1A, ADH1B, ADH1C, ADH7
- alcohol dehydrogenase 6 (ADH6, K13952): human ADH6
- alcohol dehydrogenase, propanol-preferring (adhP, K13953): budding yeast ADH5, ADH3, ADH2, ADH1; E. coli adhP
- alcohol dehydrogenase (yiaY, K13954): budding yeast ADH4; E. coli yiaY
- alcohol dehydrogenase 4 (ADH4, K13980): human ADH4
- alcohol dehydrogenase class-P (ADH1, K18857): Arabidopsis AT1G32780, AT1G64710, ADH1, AT5G24760

[Cross-references]
- RHEA: 31150
